1,1-dimethylbutyl-1-deoxy-Delta(9)-THC
Rattus norvegicus, Comparative Toxicogenomics Database, MeSH C432747

1,1-dimethylbutyl-1-deoxy-Delta(9)-THC results in increased expression of mRNA:
- Arrb2 (PMID 23174265)
- Htr2a (PMID 22791651)

1,1-dimethylbutyl-1-deoxy-Delta(9)-THC results in decreased expression of:
- Acta2 (PMID 18029545)

1,1-dimethylbutyl-1-deoxy-Delta(9)-THC results in increased expression of protein:
- Arrb2 (PMID 23174265)

1,1-dimethylbutyl-1-deoxy-Delta(9)-THC results in increased expression of:
- Mmp2 (PMID 18029545)

Interactions in context:
- 1,1-dimethylbutyl-1-deoxy-Delta(9)-THC inhibits the reaction [Magnesium deficiency results in decreased phosphorylation of AKT1 protein] (PMID 30542433)
- 1,1-dimethylbutyl-1-deoxy-Delta(9)-THC inhibits the reaction [Pilocarpine results in decreased phosphorylation of AKT1 protein] (PMID 30542433)
- iodopravadoline inhibits the reaction [1,1-dimethylbutyl-1-deoxy-Delta(9)-THC inhibits the reaction [Magnesium deficiency results in decreased phosphorylation of AKT1 protein]] (PMID 30542433)
- iodopravadoline inhibits the reaction [1,1-dimethylbutyl-1-deoxy-Delta(9)-THC inhibits the reaction [Pilocarpine results in decreased phosphorylation of AKT1 protein]] (PMID 30542433)
- Wortmannin inhibits the reaction [1,1-dimethylbutyl-1-deoxy-Delta(9)-THC inhibits the reaction [Magnesium deficiency results in decreased phosphorylation of AKT1 protein]] (PMID 30542433)
- CNR2 mutant form inhibits the reaction [1,1-dimethylbutyl-1-deoxy-Delta(9)-THC results in increased expression of ARRB2 mRNA] (PMID 23174265)
- [1,1-dimethylbutyl-1-deoxy-Delta(9)-THC co-treated with Magnesium deficiency] results in increased expression of BCL2 protein (PMID 30542433)
- iodopravadoline inhibits the reaction [[1,1-dimethylbutyl-1-deoxy-Delta(9)-THC co-treated with Magnesium deficiency] results in increased expression of BCL2 protein] (PMID 30542433)
- Wortmannin inhibits the reaction [[1,1-dimethylbutyl-1-deoxy-Delta(9)-THC co-treated with Magnesium deficiency] results in increased expression of BCL2 protein] (PMID 30542433)
- 1,1-dimethylbutyl-1-deoxy-Delta(9)-THC inhibits the reaction [Magnesium deficiency results in decreased expression of CCND1 protein] (PMID 30542433)
- iodopravadoline inhibits the reaction [1,1-dimethylbutyl-1-deoxy-Delta(9)-THC inhibits the reaction [Magnesium deficiency results in decreased expression of CCND1 protein]] (PMID 30542433)
- Wortmannin inhibits the reaction [1,1-dimethylbutyl-1-deoxy-Delta(9)-THC inhibits the reaction [Magnesium deficiency results in decreased expression of CCND1 protein]] (PMID 30542433)
- 1,1-dimethylbutyl-1-deoxy-Delta(9)-THC inhibits the reaction [Magnesium deficiency results in decreased expression of CCNE1 protein] (PMID 30542433)
- iodopravadoline inhibits the reaction [1,1-dimethylbutyl-1-deoxy-Delta(9)-THC inhibits the reaction [Magnesium deficiency results in decreased expression of CCNE1 protein]] (PMID 30542433)
- 1,1-dimethylbutyl-1-deoxy-Delta(9)-THC inhibits the reaction [F2 protein results in increased expression of CD68 mRNA] (PMID 27261088)
- 1,1-dimethylbutyl-1-deoxy-Delta(9)-THC inhibits the reaction [F2 protein results in increased expression of CD68 protein] (PMID 27261088)
- iodopravadoline inhibits the reaction [1,1-dimethylbutyl-1-deoxy-Delta(9)-THC inhibits the reaction [F2 protein results in increased expression of CD68 mRNA]] (PMID 27261088)
- iodopravadoline inhibits the reaction [1,1-dimethylbutyl-1-deoxy-Delta(9)-THC inhibits the reaction [F2 protein results in increased expression of CD68 protein]] (PMID 27261088)
- N-(2-(4-bromocinnamylamino)ethyl)-5-isoquinolinesulfonamide inhibits the reaction [1,1-dimethylbutyl-1-deoxy-Delta(9)-THC inhibits the reaction [F2 protein results in increased expression of CD68 mRNA]] (PMID 27261088)
- N-(2-(4-bromocinnamylamino)ethyl)-5-isoquinolinesulfonamide inhibits the reaction [1,1-dimethylbutyl-1-deoxy-Delta(9)-THC inhibits the reaction [F2 protein results in increased expression of CD68 protein]] (PMID 27261088)
- 1,1-dimethylbutyl-1-deoxy-Delta(9)-THC inhibits the reaction [F2 protein results in increased expression of CD86 mRNA] (PMID 27261088)
- iodopravadoline inhibits the reaction [1,1-dimethylbutyl-1-deoxy-Delta(9)-THC inhibits the reaction [F2 protein results in increased expression of CD86 mRNA]] (PMID 27261088)
- N-(2-(4-bromocinnamylamino)ethyl)-5-isoquinolinesulfonamide inhibits the reaction [1,1-dimethylbutyl-1-deoxy-Delta(9)-THC inhibits the reaction [F2 protein results in increased expression of CD86 mRNA]] (PMID 27261088)
- [1,1-dimethylbutyl-1-deoxy-Delta(9)-THC co-treated with F2 protein] results in increased expression of CHI3L3 mRNA (PMID 27261088)
- iodopravadoline inhibits the reaction [[1,1-dimethylbutyl-1-deoxy-Delta(9)-THC co-treated with F2 protein] results in increased expression of CHI3L3 mRNA] (PMID 27261088)
- N-(2-(4-bromocinnamylamino)ethyl)-5-isoquinolinesulfonamide inhibits the reaction [[1,1-dimethylbutyl-1-deoxy-Delta(9)-THC co-treated with F2 protein] results in increased expression of CHI3L3 mRNA] (PMID 27261088)
- 1,1-dimethylbutyl-1-deoxy-Delta(9)-THC inhibits the reaction [Paraquat results in decreased expression of CNR2 protein] (PMID 24963491)
- [1,1-dimethylbutyl-1-deoxy-Delta(9)-THC co-treated with F2 protein] results in increased expression of IL10 mRNA (PMID 27261088)
- [1,1-dimethylbutyl-1-deoxy-Delta(9)-THC co-treated with F2 protein] results in increased expression of IL4 mRNA (PMID 27261088)
- [1,1-dimethylbutyl-1-deoxy-Delta(9)-THC co-treated with F2 protein] results in increased expression of MRC1 mRNA (PMID 27261088)
- [1,1-dimethylbutyl-1-deoxy-Delta(9)-THC co-treated with F2 protein] results in increased expression of MRC1 protein (PMID 27261088)
- [1,1-dimethylbutyl-1-deoxy-Delta(9)-THC co-treated with F2 protein] results in increased expression of RAPGEF3 protein (PMID 27261088)
- [1,1-dimethylbutyl-1-deoxy-Delta(9)-THC co-treated with F2 protein] results in increased expression of TGFB1 mRNA (PMID 27261088)
- 1,1-dimethylbutyl-1-deoxy-Delta(9)-THC inhibits the reaction [F2 protein results in decreased phosphorylation of PRKACA protein] (PMID 27261088)
- 1,1-dimethylbutyl-1-deoxy-Delta(9)-THC inhibits the reaction [F2 protein results in increased expression of IFNG mRNA] (PMID 27261088)
- 1,1-dimethylbutyl-1-deoxy-Delta(9)-THC inhibits the reaction [F2 protein results in increased expression of IL1B mRNA] (PMID 27261088)
- 1,1-dimethylbutyl-1-deoxy-Delta(9)-THC inhibits the reaction [F2 protein results in increased expression of TNF mRNA] (PMID 27261088)
- iodopravadoline inhibits the reaction [[1,1-dimethylbutyl-1-deoxy-Delta(9)-THC co-treated with F2 protein] results in increased expression of IL10 mRNA] (PMID 27261088)
- iodopravadoline inhibits the reaction [[1,1-dimethylbutyl-1-deoxy-Delta(9)-THC co-treated with F2 protein] results in increased expression of IL4 mRNA] (PMID 27261088)
- iodopravadoline inhibits the reaction [[1,1-dimethylbutyl-1-deoxy-Delta(9)-THC co-treated with F2 protein] results in increased expression of MRC1 mRNA] (PMID 27261088)
- iodopravadoline inhibits the reaction [[1,1-dimethylbutyl-1-deoxy-Delta(9)-THC co-treated with F2 protein] results in increased expression of MRC1 protein] (PMID 27261088)
- iodopravadoline inhibits the reaction [[1,1-dimethylbutyl-1-deoxy-Delta(9)-THC co-treated with F2 protein] results in increased expression of RAPGEF3 protein] (PMID 27261088)
- iodopravadoline inhibits the reaction [[1,1-dimethylbutyl-1-deoxy-Delta(9)-THC co-treated with F2 protein] results in increased expression of TGFB1 mRNA] (PMID 27261088)
- iodopravadoline inhibits the reaction [1,1-dimethylbutyl-1-deoxy-Delta(9)-THC inhibits the reaction [F2 protein results in decreased phosphorylation of PRKACA protein]] (PMID 27261088)
- iodopravadoline inhibits the reaction [1,1-dimethylbutyl-1-deoxy-Delta(9)-THC inhibits the reaction [F2 protein results in increased expression of IFNG mRNA]] (PMID 27261088)
- iodopravadoline inhibits the reaction [1,1-dimethylbutyl-1-deoxy-Delta(9)-THC inhibits the reaction [F2 protein results in increased expression of IL1B mRNA]] (PMID 27261088)
- iodopravadoline inhibits the reaction [1,1-dimethylbutyl-1-deoxy-Delta(9)-THC inhibits the reaction [F2 protein results in increased expression of TNF mRNA]] (PMID 27261088)
- N-(2-(4-bromocinnamylamino)ethyl)-5-isoquinolinesulfonamide inhibits the reaction [[1,1-dimethylbutyl-1-deoxy-Delta(9)-THC co-treated with F2 protein] results in increased expression of MRC1 mRNA] (PMID 27261088)
- N-(2-(4-bromocinnamylamino)ethyl)-5-isoquinolinesulfonamide inhibits the reaction [[1,1-dimethylbutyl-1-deoxy-Delta(9)-THC co-treated with F2 protein] results in increased expression of MRC1 protein] (PMID 27261088)
- 1,1-dimethylbutyl-1-deoxy-Delta(9)-THC promotes the reaction [Pilocarpine results in increased expression of GFAP protein] (PMID 30542433)
- iodopravadoline inhibits the reaction [1,1-dimethylbutyl-1-deoxy-Delta(9)-THC promotes the reaction [Pilocarpine results in increased expression of GFAP protein]] (PMID 30542433)
- iodopravadoline inhibits the reaction [1,1-dimethylbutyl-1-deoxy-Delta(9)-THC results in increased expression of HTR2A mRNA] (PMID 22791651)
- 1,1-dimethylbutyl-1-deoxy-Delta(9)-THC inhibits the reaction [Paraquat results in increased secretion of IL1B protein] (PMID 24963491)
- 1,1-dimethylbutyl-1-deoxy-Delta(9)-THC inhibits the reaction [Paraquat results in increased phosphorylation of MAPK1 protein] (PMID 24963491)
- 1,1-dimethylbutyl-1-deoxy-Delta(9)-THC inhibits the reaction [Paraquat results in increased phosphorylation of MAPK3 protein] (PMID 24963491)
- 1,1-dimethylbutyl-1-deoxy-Delta(9)-THC inhibits the reaction [Paraquat results in increased activity of MPO protein] (PMID 24963491)
- 1,1-dimethylbutyl-1-deoxy-Delta(9)-THC inhibits the reaction [Magnesium deficiency results in decreased phosphorylation of MTOR protein] (PMID 30542433)
- iodopravadoline inhibits the reaction [1,1-dimethylbutyl-1-deoxy-Delta(9)-THC inhibits the reaction [Magnesium deficiency results in decreased phosphorylation of MTOR protein]] (PMID 30542433)
- 1,1-dimethylbutyl-1-deoxy-Delta(9)-THC inhibits the reaction [Paraquat results in increased degradation of and results in increased phosphorylation of NFKBIA protein] (PMID 24963491)
- 1,1-dimethylbutyl-1-deoxy-Delta(9)-THC inhibits the reaction [Magnesium deficiency results in decreased phosphorylation of RB1 protein] (PMID 30542433)
- iodopravadoline inhibits the reaction [1,1-dimethylbutyl-1-deoxy-Delta(9)-THC inhibits the reaction [Magnesium deficiency results in decreased phosphorylation of RB1 protein]] (PMID 30542433)
- Wortmannin inhibits the reaction [1,1-dimethylbutyl-1-deoxy-Delta(9)-THC inhibits the reaction [Magnesium deficiency results in decreased phosphorylation of RB1 protein]] (PMID 30542433)
- 1,1-dimethylbutyl-1-deoxy-Delta(9)-THC inhibits the reaction [lipopolysaccharide, E coli O55-B5 results in increased expression of TNF protein] (PMID 30529211)
- 1,1-dimethylbutyl-1-deoxy-Delta(9)-THC inhibits the reaction [Paraquat results in increased secretion of TNF protein] (PMID 24963491)
- iodopravadoline inhibits the reaction [1,1-dimethylbutyl-1-deoxy-Delta(9)-THC inhibits the reaction [lipopolysaccharide, E coli O55-B5 results in increased expression of TNF protein]] (PMID 30529211)

Effects on cell and tissue processes:
- 1,1-dimethylbutyl-1-deoxy-Delta(9)-THC inhibits the reaction [[Colforsin affects cAMP metabolic process] which results in increased abundance of Cyclic AMP], in Brain, Neuroglia, Cell Line, Transformed (PMID 30529211)
- 1,1-dimethylbutyl-1-deoxy-Delta(9)-THC inhibits the reaction [[F2 protein affects cAMP metabolic process] which results in decreased abundance of Cyclic AMP], in Brain, Microglia, Cells, Cultured (PMID 27261088)
- iodopravadoline inhibits the reaction [1,1-dimethylbutyl-1-deoxy-Delta(9)-THC inhibits the reaction [[Colforsin affects cAMP metabolic process] which results in increased abundance of Cyclic AMP]], in Brain, Neuroglia, Cell Line, Transformed (PMID 30529211)
- iodopravadoline inhibits the reaction [1,1-dimethylbutyl-1-deoxy-Delta(9)-THC inhibits the reaction [[F2 protein affects cAMP metabolic process] which results in decreased abundance of Cyclic AMP]], in Brain, Microglia, Cells, Cultured (PMID 27261088)
- 1,1-dimethylbutyl-1-deoxy-Delta(9)-THC inhibits the reaction [[lipopolysaccharide, E coli O55-B5 affects glutathione metabolic process] which results in decreased abundance of Glutathione], in Brain, Neuroglia, Cell Line, Transformed (PMID 30529211)
- iodopravadoline inhibits the reaction [1,1-dimethylbutyl-1-deoxy-Delta(9)-THC inhibits the reaction [[lipopolysaccharide, E coli O55-B5 affects glutathione metabolic process] which results in decreased abundance of Glutathione]], in Brain, Neuroglia, Cell Line, Transformed (PMID 30529211)
- 1,1-dimethylbutyl-1-deoxy-Delta(9)-THC inhibits the reaction [Paraquat results in increased leukocyte migration involved in inflammatory response], in Lung (PMID 24963491)
- 1,1-dimethylbutyl-1-deoxy-Delta(9)-THC inhibits the reaction [Ethanol results in decreased microglial cell proliferation], in CA1 Region, Hippocampal (PMID 30098312)
- 1,1-dimethylbutyl-1-deoxy-Delta(9)-THC results in decreased microglial cell proliferation, in CA3 Region, Hippocampal (PMID 30098312)
- [Ethanol co-treated with 1,1-dimethylbutyl-1-deoxy-Delta(9)-THC] results in increased microglial cell proliferation, in Dentate Gyrus (PMID 30098312)
- [Ethanol co-treated with 1,1-dimethylbutyl-1-deoxy-Delta(9)-THC] results in increased microglial cell proliferation, in Hippocampus (PMID 30098312)
- 1,1-dimethylbutyl-1-deoxy-Delta(9)-THC inhibits the reaction [[Magnesium deficiency affects mitotic cell cycle process] which results in decreased mitotic S phase], in Brain, Astrocytes, Cell Line (PMID 30542433)
- 1,1-dimethylbutyl-1-deoxy-Delta(9)-THC inhibits the reaction [[Magnesium deficiency affects mitotic cell cycle process] which results in increased mitotic G1 phase], in Brain, Astrocytes, Cell Line (PMID 30542433)
- iodopravadoline inhibits the reaction [1,1-dimethylbutyl-1-deoxy-Delta(9)-THC inhibits the reaction [[Magnesium deficiency affects mitotic cell cycle process] which results in decreased mitotic S phase]], in Brain, Astrocytes, Cell Line (PMID 30542433)
- iodopravadoline inhibits the reaction [1,1-dimethylbutyl-1-deoxy-Delta(9)-THC inhibits the reaction [[Magnesium deficiency affects mitotic cell cycle process] which results in increased mitotic G1 phase]], in Brain, Astrocytes, Cell Line (PMID 30542433)
- 1,1-dimethylbutyl-1-deoxy-Delta(9)-THC promotes the reaction [TRH protein results in increased monoatomic ion channel activity], in Paraventricular Hypothalamic Nucleus, Neurons (PMID 26470810)
- 1,1-dimethylbutyl-1-deoxy-Delta(9)-THC inhibits the reaction [[lipopolysaccharide, E coli O55-B5 affects nitric oxide metabolic process] which results in increased abundance of Nitric Oxide], in Brain, Neuroglia, Cell Line, Transformed (PMID 30529211)
- iodopravadoline inhibits the reaction [1,1-dimethylbutyl-1-deoxy-Delta(9)-THC inhibits the reaction [[lipopolysaccharide, E coli O55-B5 affects nitric oxide metabolic process] which results in increased abundance of Nitric Oxide]], in Brain, Neuroglia, Cell Line, Transformed (PMID 30529211)
- 1,1-dimethylbutyl-1-deoxy-Delta(9)-THC inhibits the reaction [[lipopolysaccharide, E coli O55-B5 affects reactive oxygen species metabolic process] which results in increased abundance of Reactive Oxygen Species], in Brain, Neuroglia, Cell Line, Transformed (PMID 30529211)
- iodopravadoline inhibits the reaction [1,1-dimethylbutyl-1-deoxy-Delta(9)-THC inhibits the reaction [[lipopolysaccharide, E coli O55-B5 affects reactive oxygen species metabolic process] which results in increased abundance of Reactive Oxygen Species]], in Brain, Neuroglia, Cell Line, Transformed (PMID 30529211)
